MNXR159907: Very long O-antigen consisting of 100 repeat units group O:35 to lipopolysaccharide ligase

Reaction: Extracellular lipopolysaccharide group O:35 with a very long O antigen polysaccharide + undecaprenyl diphosphate = Periplasmic O antigen group O:35 polysaccharide with a very long chain length (100 repeat units) + Core oligosaccharide lipid A
Not balanced or not checked.

The same reaction in each source database:
- BiGG OA35LVL (Very long O-antigen consisting of 100 repeat units group O:35 to lipopolysaccharide ligase): H+ + Undecaprenyl diphosphate + Extracellular lipopolysaccharide group O:35 with a very long O antigen polysaccharide = Core oligosaccharide lipid A + Periplasmic O antigen group O:35 polysaccharide with a very long chain length (100 repeat units)
